65 reactions in ModelSEED biochemistry, ordered through shared intermediates.

1. rxn00772 | ATP:D-ribose 5-phosphotransferase | ATP + D-Ribose <=> ADP + H+ + ribose-5-phosphate | EC 2.7.1.15; dG'0 -3.8 +/- 1.5 kcal/mol (dGPredictor)
2. rxn00770 | ATP:D-ribose-5-phosphate diphosphotransferase | ATP + ribose-5-phosphate <=> AMP + H+ + PRPP | EC 2.7.6.1; dG'0 -2.3 +/- 0.4 kcal/mol (openTECR)
3. rxn04651 | ATP:ribose-1,5-bisphosphate phosphotransferase | ATP + Ribose 1,5-bisphosphate <=> ADP + PRPP | EC 2.7.4.23; dG'0 3.7 +/- 0.7 kcal/mol (eQuilibrator)
4. rxn15108 | ATP:D-ribose-5-phosphate diphosphotransferase | ATP + alpha-D-Ribose 5-phosphate <=> AMP + H+ + PRPP | EC 2.7.6.1; dG'0 -2.3 +/- 0.4 kcal/mol (openTECR)
5. rxn00778 | D-Ribose 1,5-phosphomutase | Ribose 1-phosphate <=> ribose-5-phosphate | EC 5.4.2.2, 5.4.2.7; dG'0 -2.0 +/- 0.0 kcal/mol (openTECR)
6. rxn00777 | D-ribose-5-phosphate aldose-ketose-isomerase | ribose-5-phosphate <=> D-Ribulose5-phosphate | EC 5.3.1.6; dG'0 0.7 +/- 0.3 kcal/mol (openTECR)
7. rxn01116 | D-Ribulose-5-phosphate 3-epimerase | D-Ribulose5-phosphate <=> D-Xylulose5-phosphate | EC 5.1.3.1; dG'0 -0.2 +/- 0.3 kcal/mol (openTECR)
8. rxn01187 | D-Xylulose 5-phosphate D-glyceraldehyde-3-phosphate-lyase (adding phosphate; acetyl-phosphate-forming) | Phosphate + D-Xylulose5-phosphate => H2O + Glyceraldehyde3-phosphate + Acetylphosphate | EC 4.1.2.22, 4.1.2.9; dG'0 -12.5 +/- 0.4 kcal/mol (eQuilibrator)
9. rxn00779 | D-glyceraldehyde 3-phosphate:NADP+ oxidoreductase | H2O + NADP + Glyceraldehyde3-phosphate => NADPH + 2 H+ + 3-Phosphoglycerate | EC 1.2.1.9; dG'0 -11.7 +/- 1.5 kcal/mol (dGPredictor)
10. rxn01108 | beta-D-Glucose:NAD+ 1-oxoreductase | NAD + beta-D-Glucose <=> NADH + H+ + Gluconolactone | EC 1.1.1.118, 1.1.1.47; dG'0 -1.1 +/- 0.7 kcal/mol (openTECR)
11. rxn01107 | D-Glucono-1,5-lactone lactonohydrolase | H2O + Gluconolactone => H+ + GLCN | EC 3.1.1.17; dG'0 -8.0 +/- 1.7 kcal/mol (dGPredictor)
12. rxn01121 | D-gluconate hydro-lyase (2-dehydro-3-deoxy-D-gluconate-forming) | GLCN => H2O + 2-keto-3-deoxygluconate | EC 4.2.1.140, 4.2.1.39; dG'0 -11.7 +/- 1.9 kcal/mol (dGPredictor)
13. rxn01123 | ATP:2-dehydro-3-deoxy-D-gluconate 6-phosphotransferase | ATP + 2-keto-3-deoxygluconate <=> ADP + H+ + 2-Keto-3-deoxy-6-phosphogluconate | EC 2.7.1.178, 2.7.1.45; dG'0 -3.6 +/- 1.5 kcal/mol (dGPredictor)
14. rxn03884 | 2-dehydro-3-deoxy-D-gluconate-6-phosphate D-glyceraldehyde-3-phosphate-lyase | 2-Keto-3-deoxy-6-phosphogluconate <=> Pyruvate + Glyceraldehyde3-phosphate | EC 4.1.2.-, 4.1.2.14; dG'0 3.9 +/- 0.1 kcal/mol (openTECR)
15. rxn01200 | Sedoheptulose-7-phosphate:D-glyceraldehyde-3-phosphate glycolaldehyde transferase | Glyceraldehyde3-phosphate + Sedoheptulose7-phosphate <=> ribose-5-phosphate + D-Xylulose5-phosphate | EC 2.2.1.1; dG'0 0.3 +/- 0.3 kcal/mol (openTECR)
16. rxn15228 | Sedoheptulose-7-phosphate:D-glyceraldehyde-3-phosphate glycolaldehyde transferase | Glyceraldehyde3-phosphate + Sedoheptulose7-phosphate <=> D-Xylulose5-phosphate + alpha-D-Ribose 5-phosphate | EC 2.2.1.1; dG'0 0.3 +/- 0.3 kcal/mol (openTECR)
17. rxn15114 | D-ribose-5-phosphate aldose-ketose-isomerase | alpha-D-Ribose 5-phosphate <=> D-Ribulose5-phosphate | EC 5.3.1.6; dG'0 0.7 +/- 0.3 kcal/mol (openTECR)
18. rxn03643 | D-arabino-hex-3-ulose-6-phosphate formaldehyde-lyase (D-ribulose-5-phosphate-forming) | Formaldehyde + D-Ribulose5-phosphate <=> D-arabino-6-Phospho-hex-3-ulose | EC 4.1.2.43; dG'0 -6.1 +/- 0.0 kcal/mol (openTECR)
19. rxn16622 | D-arabino-hex-3-ulose-6-phosphate isomerase | D-arabino-6-Phospho-hex-3-ulose <=> beta-D-Fructose 6-phosphate | EC 5.3.1.27; dG'0 -3.2 +/- 0.0 kcal/mol (openTECR)
20. rxn15271 | beta-D-Fructose 6-phosphate:D-glyceraldehyde-3-phosphate glycolaldehyde transferase | Glyceraldehyde3-phosphate + beta-D-Fructose 6-phosphate <=> D-Xylulose5-phosphate + D-Erythrose4-phosphate | EC 2.2.1.1; dG'0 1.8 +/- 0.4 kcal/mol (openTECR)
21. rxn01333 | sedoheptulose-7-phosphate:D-glyceraldehyde-3-phosphate glyceronetransferase | Glyceraldehyde3-phosphate + Sedoheptulose7-phosphate <=> D-fructose-6-phosphate + D-Erythrose4-phosphate | EC 2.2.1.2; dG'0 0.0 +/- 0.3 kcal/mol (openTECR)
22. rxn29919 | TRANSALDOL-RXN.d | Glyceraldehyde3-phosphate + Sedoheptulose7-phosphate <=> D-Erythrose4-phosphate + beta-D-Fructose 6-phosphate | EC 2.2.1.2; dG'0 0.0 +/- 0.3 kcal/mol (openTECR)
23. rxn15493 | ATP:D-fructose-6-phosphate 1-phosphotransferase | ATP + beta-D-Fructose 6-phosphate <=> ADP + H+ + beta-D-Fructose 1,6-bisphosphate | EC 2.7.1.11; dG'0 -4.7 +/- 0.7 kcal/mol (openTECR)
24. rxn15116 | beta-D-fructose-1,6-bisphosphate D-glyceraldehyde-3-phosphate-lyase (glycerone-phosphate-forming) | beta-D-Fructose 1,6-bisphosphate <=> Glycerone-phosphate + Glyceraldehyde3-phosphate | EC 4.1.2.13; dG'0 5.6 +/- 0.5 kcal/mol (openTECR)
25. rxn00784 | 2-deoxy-D-ribose-5-phosphate acetaldehyde-lyase (D-glyceraldehyde-3-phosphate-forming) | deoxyribose-5-phosphate <=> Acetaldehyde + Glyceraldehyde3-phosphate | EC 4.1.2.4; dG'0 4.9 +/- 0.1 kcal/mol (openTECR)
26. rxn01109 | beta-D-Glucose:NADP+ 1-oxoreductase | NADP + beta-D-Glucose <=> NADPH + H+ + Gluconolactone | EC 1.1.1.119, 1.1.1.47; dG'0 -0.4 +/- 0.7 kcal/mol (openTECR)
27. rxn04945 | D-glucose:NADP+ 1-oxidoreductase | NADP + D-Glucose <=> NADPH + H+ + Gluconolactone | EC 1.1.1.119, 1.1.1.360; dG'0 -0.4 +/- 0.7 kcal/mol (openTECR)
28. rxn15662 | D-glucose:NADP+ 1-oxidoreductase | NADP + alpha-D-Glucose <=> NADPH + H+ + Gluconolactone | EC 1.1.1.119; dG'0 -0.4 +/- 0.7 kcal/mol (openTECR)
29. rxn01110 | beta-D-Glucose:oxygen 1-oxidoreductase | O2 + beta-D-Glucose => H2O2 + Gluconolactone | EC 1.1.3.4, 1.1.3.5
30. rxn01126 | 2-amino-2-deoxy-D-gluconate ammonia-lyase | Glucosaminate => NH3 + 2-keto-3-deoxygluconate | EC 4.3.1.9
31. rxn15220 | ATP:2-dehydro-3-deoxy-D-gluconate 6-phosphotransferase | ATP + 2-keto-3-deoxygluconate <=> ADP + H+ + 2-Dehydro-3-deoxy-D-galactonate 6-phosphate | EC 2.7.1.45
32. rxn01977 | alpha-D-Glucose 6-phosphate ketol-isomerase | D-glucose-6-phosphate <=> beta-D-Glucose 6-phosphate | EC 5.1.3.15, 5.3.1.9; dG'0 0.3 +/- 0.0 kcal/mol (openTECR)
33. rxn01975 | beta-D-Glucose-6-phosphate:NADP+ 1-oxoreductase | NADP + beta-D-Glucose 6-phosphate <=> NADPH + H+ + 6-phospho-D-glucono-1-5-lactone | EC 1.1.1.49; dG'0 -1.0 +/- 1.1 kcal/mol (openTECR)
34. rxn01476 | 6-Phospho-D-glucono-1,5-lactone lactonohydrolase | H2O + 6-phospho-D-glucono-1-5-lactone => H+ + 6-Phospho-D-gluconate | EC 3.1.1.31; dG'0 -5.3 +/- 0.4 kcal/mol (eQuilibrator)
35. rxn01115 | 6-phospho-D-gluconate:NADP+ 2-oxidoreductase (decarboxylating) | NADP + 6-Phospho-D-gluconate <=> NADPH + CO2 + D-Ribulose5-phosphate | EC 1.1.1.351, 1.1.1.44
36. rxn01986 | 2-deoxy-D-ribose 1-phosphate 1,5-phosphomutase | deoxyribose-1-phosphate <=> deoxyribose-5-phosphate | EC 5.4.2.7
37. rxn01987 | R02750 | ADP + H+ + deoxyribose-5-phosphate <=> ATP + Thyminose | EC 2.7.1.15; dG'0 3.8 +/- 1.5 kcal/mol (dGPredictor)
38. rxn04652 | Ribose 1-phosphokinase | Ribose 1-phosphate => Ribose 1,5-bisphosphate | dG'0 -212.9 +/- 1.5 kcal/mol (dGPredictor)
39. rxn05806 | D-glucose:acceptor 1-oxidoreductase | D-Glucose + A <=> Gluconolactone + AH2 | EC 1.1.99.10, 1.1.99.35
40. rxn07122 | D-glucose:ubiquinone oxidoreductase | D-Glucose + Q <=> Gluconolactone + QH2 | EC 1.1.5.2
41. rxn15031 | D-glucose:acceptor 1-oxidoreductase | beta-D-Glucose + A <=> Gluconolactone + AH2 | EC 1.1.99.10
42. rxn15032 | D-glucose:acceptor 1-oxidoreductase | A + alpha-D-Glucose <=> Gluconolactone + AH2 | EC 1.1.99.10
43. rxn15115 | D-Ribose 1,5-phosphomutase | Ribose 1-phosphate <=> alpha-D-Ribose 5-phosphate | EC 5.4.2.2, 5.4.2.7; dG'0 -2.0 +/- 0.0 kcal/mol (openTECR)
44. rxn15364 | alpha-D-Glucose 6-phosphate ketol-isomerase | alpha-D-Glucose 6-phosphate <=> beta-D-Fructose 6-phosphate | EC 5.3.1.9; dG'0 0.7 +/- 0.3 kcal/mol (openTECR)
45. rxn15952 | ADP:D-fructose-6-phosphate 1-phosphotransferase | ADP + beta-D-Fructose 6-phosphate <=> AMP + H+ + beta-D-Fructose 1,6-bisphosphate | EC 2.7.1.146; dG'0 -5.4 +/- 0.3 kcal/mol (eQuilibrator)
46. rxn15494 | beta-D-Fructose 1,6-bisphosphate 1-phosphohydrolase | H2O + beta-D-Fructose 1,6-bisphosphate <=> Phosphate + beta-D-Fructose 6-phosphate | EC 3.1.3.11; dG'0 -2.7 +/- 1.1 kcal/mol (openTECR)
47. rxn15632 | D-glucose:ubiquinone oxidoreductase | beta-D-Glucose + Q <=> Gluconolactone + QH2 | EC 1.1.5.2
48. rxn15633 | D-glucose:ubiquinone oxidoreductase | Q + alpha-D-Glucose <=> Gluconolactone + QH2 | EC 1.1.5.2
49. rxn31240 | glucose-6-phosphate isomerase, putative | alpha-D-Glucose 6-phosphate <=> beta-D-Glucose 6-phosphate | EC 5.1.3.15; dG'0 -0.3 +/- 0.0 kcal/mol (openTECR)
50. rxn39262 | D-glucose:quinone 1-oxidoreductase | D-Glucose + C15602 <=> Gluconolactone + p-Hydroquinone | EC 1.1.5.9
51. rxn40214 | unnamed reaction | Glucosaminate + Protein N-pros-phosphohistidine <=> Protein histidine + 6-Phospho-D-glucosaminate
52. rxn40215 | 6-phospho-D-glucosaminate ammonia-lyase (2-dehydro-3-deoxy-6-phospho-D-gluconate-forming) | 6-Phospho-D-glucosaminate => NH3 + 2-Keto-3-deoxy-6-phosphogluconate | EC 4.3.1.29; dG'0 -7.1 +/- 0.8 kcal/mol (eQuilibrator)
53. rxn01275 | ATP:D-Gluconate 6-phosphotransferase | ATP + GLCN <=> ADP + H+ + 6-Phospho-D-gluconate | EC 2.7.1.12; dG'0 -3.6 +/- 1.5 kcal/mol (dGPredictor)
54. rxn01474 | 6-Phospho-2-dehydro-D-gluconate:NAD+ 2-oxidoreductase | NAD + 6-Phospho-D-gluconate <=> NADH + H+ + 6-Phospho-2-dehydro-D-gluconate | EC 1.1.1.43; dG'0 3.5 +/- 1.5 kcal/mol (dGPredictor)
55. rxn01475 | 6-phospho-D-gluconate:NADP+ 2-oxidoreductase | NADP + 6-Phospho-D-gluconate <=> NADPH + H+ + 6-Phospho-2-dehydro-D-gluconate | EC 1.1.1.43; dG'0 3.5 +/- 1.5 kcal/mol (dGPredictor)
56. rxn01921 | ATP:2-dehydro-D-gluconate 6-phosphate | ATP + 2-Dehydro-D-gluconate <=> ADP + H+ + 6-Phospho-2-dehydro-D-gluconate | EC 2.7.1.13; dG'0 -3.6 +/- 1.5 kcal/mol (dGPredictor)
57. rxn01277 | D-gluconate:NADP+ 2-oxidoreductase | NADP + GLCN <=> NADPH + H+ + 2-Dehydro-D-gluconate | EC 1.1.1.215; dG'0 3.4 +/- 0.7 kcal/mol (openTECR)
58. rxn01279 | D-Gluconate:(acceptor) 2-oxidoreductase | FAD + GLCN <=> 2-Dehydro-D-gluconate + FADH2 | EC 1.1.99.3
59. rxn01477 | 6-Phospho-D-gluconate hydro-lyase(2-dehydro-3-deoxy-6-phospho-D-gluconate-forming) | 6-Phospho-D-gluconate => H2O + 2-Keto-3-deoxy-6-phosphogluconate | EC 4.2.1.12; dG'0 -9.3 +/- 0.7 kcal/mol (eQuilibrator)
60. rxn08647 | ATP:(R)-glycerate 2-phosphotransferase | ATP + Glycerate <=> ADP + H+ + 2-Phospho-D-glycerate | EC 2.7.1.-, 2.7.1.165, 2.7.1.31; dG'0 -1.6 +/- 0.2 kcal/mol (eQuilibrator)
61. rxn14108 | glyceraldehyde ferredoxin oxidoreductase | H2O + D-Glyceraldehyde + Oxidizedferredoxin <=> 3 H+ + Glycerate + Reducedferredoxin | EC 1.2.7.5
62. rxn15296 | 6-Phospho-D-gluconate hydro-lyase(2-dehydro-3-deoxy-6-phospho-D-gluconate-forming) | 6-Phospho-D-gluconate => H2O + 2-Dehydro-3-deoxy-D-galactonate 6-phosphate | EC 4.2.1.12
63. rxn15750 | R08570 | 2-keto-3-deoxygluconate <=> Pyruvate + D-Glyceraldehyde | EC 4.1.2.-, 4.1.2.51; dG'0 4.4 +/- 0.0 kcal/mol (openTECR)
64. rxn40156 | D-glyceraldehyde:acceptor oxidoreductase (FAD-containing) | H2O + D-Glyceraldehyde + A <=> Glycerate + AH2 | EC 1.2.99.8
65. rxn40365 | D-glyceraldehyde:NADP+ oxidoreductase | H2O + NADP + D-Glyceraldehyde => NADPH + 2 H+ + Glycerate | EC 1.2.1.89; dG'0 -11.7 +/- 1.5 kcal/mol (dGPredictor)

The KEGG pathway above is Pentose phosphate pathway.